(R)-Phenyllactyl-CoA (cpd14973) in ModelSEED biochemistry

formula C30H40N7O18P3S, charge -4, mass 912.0; SMILES CC(C)(COP(=O)([O-])OP(=O)([O-])OC[C@H]1O[C@@H](n2cnc3c(N)ncnc32)[C@H](O)[C@@H]1OP(=O)([O-])[O-])[C@@H](O)C(=O)NCCC(=O)NCCSC(=O)[C@H](O)Cc1ccccc1; InChIKey FKMUDVUPQINOSF-NHZRKUKBSA-J

Synonyms: (R)-3-(phenyl)lactoyl-CoA; (R)-3-phenyllactoyl-CoA; (R)-3-phenyllactyl-CoA(4-); (R)-phenyllactoyl-CoA tetraanion; (R)-phenyllactoyl-coenzyme A(4-); 3'-phosphonatoadenosine 5'-{3-[(3R)-3-hydroxy-4-({3-[(2-{[(2R)-2-hydroxy-3-phenylpropanoyl]sulfanyl}ethyl)amino]-3-oxopropyl}amino)-2,2-dimethyl-4-oxobutyl] diphosphate}

KEGG C16257; MetaCyc CPD-5922; ChEBI 57254

Formed in:
- PLCT + (E)-Cinnamoyl-CoA <=> H+ + (E)-Cinnamate + (R)-Phenyllactyl-CoA (rxn07603, EC 2.8.3.17)
- Cinnamoyl-CoA + (R)-phenyllactate <=> (E)-Cinnamate + (R)-Phenyllactyl-CoA (rxn17738, EC 2.8.3.17)
- Cinnamoyl-CoA + PLCT <=> (E)-Cinnamate + (R)-Phenyllactyl-CoA (rxn39862)
Consumed in:
- Tropine + (R)-Phenyllactyl-CoA <=> CoA + Littorine (rxn39900)
- (R)-Phenyllactyl-CoA <=> H2O + Cinnamoyl-CoA (rxn43002)